Complex: Shps1-Fyb-Skap55r complex
Organism: Mus musculus
Source: CORUM 5.0

Subunits:
1. Fyb1
2. Sirpa
3. Skap2